Pathway figure: HIV-1 Vpr Modulates Macrophage Metabolic Pathways: A SILAC-Based Quantitative Analysis
Paper: HIV-1 Vpr Modulates Macrophage Metabolic Pathways: A SILAC-Based Quantitative Analysis. Carlos A. Barrero, et al. PLoS One. 2013;8(7):e68376. PMC3709966, Figure 6

Caption: HIV-1 Vpr induces HIF-1α that in turn induces HK and PKM2. Upregulation of HK expression on one hand results in conversion of glucose into glucose-6-phosphate (G6P) and forward feed into phosphoenolpyruvate (PEP) for conversion into pyruvate by PKM2 which then enters into mitochondria for conversion into Acetyl-CoA via the TCA cycle. On the other hand, HK can translocate to the outer mitochondrial membrane to confer an anti-apoptotic phenotype. Glucose, in addition can be metabolized by upregulation of Glucose-6-phosphate dehydrogenase (G6PD) via the pentose-phosphate pathway (PPP). In this pathway glucose-6-phosphate is decarboxylated to form ribose-5-phosphate (R5P) in a series of reaction involving 6-phosphogluconate dehydrogenase (6PGD) for the synthesis of nucleotides. The pentose phosphate pathway also reduces NADP+ to NADPH (H+), a cofactor necessary for antioxidant glutathione (GSH) regeneration from its disulfide form (GSSG) for attenuation of oxidative stress. Nuclear translocation of PKM2 can lead to Stat3 phosphorylation and activation of HIV-1 LTR.
